Caption: Under conditions of physiologic sleep (left panel), the intestinal barrier is maintained through normal mucus production, tight junction regulation, and a favorable metabolic environment that supports the growth of commensal bacteria. Growth-associated pathways such as glycolysis, gluconeogenesis, and glycan biosynthesis are upregulated, and regulatory immune responses (Treg cell activation, IL-10, TGF-β) promote homeostatic balance and SCFA production. During sleep disruption (right panel), (A) stress-associated sympathetic outflow (i.e., increased SNS and HPA axis activity) (B) leads to reduced gut motility, mucus secretion, and GI blood flow. (C) These changes contribute to impaired epithelial integrity, characterized by disrupted tight junction proteins and increased intestinal permeability. (D) Consequently, there is an increase in pro-inflammatory cytokine production, (E–F) a shift in bacterial metabolism from growth-related processes to stress-adaptive and maintenance pathways, which (G) leads to a GI environment that promotes the expansion of opportunistic bacterial taxa and (H) increased luminal LPS resulting in a continued proinflammatory state. (I) Elevated LPS activates systemic inflammatory signaling, leading to increased cytokine expression in the systemic circulation, the brain and other tissues (e.g., liver, mesenteric lymph nodes, and white adipose tissue). Additionally, elevated levels of NLRP3 and IBA-1 in brain tissue indicate activation of the inflammasome (i.e., the multiprotein complex that activates innate immune responses) and neuroinflammation in response to cellular stress and/or injury. ɸCircadian disruption was also associated with an increase in TCA Cycle and PTS Activity pathways, as well as an increase in LPS biosynthesis and microbial virulence pathways. * Across the reviewed studies, circadian disruption was also associated with increased systemic LPS, but unlike sleep disruption, changes in pro-inflammatory cytokines remained localized to the gastrointestinal tract. Abbreviations. HPA: Hypothalamic-Pituitary-Adrenal, IBA-1: Ionized Calcium-Binding Adapter Molecule 1, LPS: Lipopolysaccharide, NLRP3: NOD-Like Receptor Family Pyrin Domain Containing 3, SCFA: Short Chain Fatty Acid, SNS: Sympathetic Nervous System, Treg: Regulatory T Cell. Created in BioRender. Maki, K. (2025) https://BioRender.com/jg7yn5b
Paper: From Alpha Diversity to Zeitgebers: Functional Implications and Potential Mechanisms Linking the Gut Microbiome to Sleep and Circadian Disruption (Part II). Katherine A. Maki, et al. Neurosci Biobehav Rev. 2026 May;184(NA). PMC13046401, F8
Pathway figure: Metabolic and Immune Responses to Sleep Disruption
